Organism: Homo sapiens
Source: CORUM
Cell line: HEK293T cells
Purification: coimmunoprecipitation
Reference: PMID 24836506

Subunits (3):
- GNB1 (G protein subunit beta 1): Guanine nucleotide-binding protein G(I)/G(S)/G(T) subunit beta-1
- GNG2 (G protein subunit gamma 2): Guanine nucleotide-binding protein G(I)/G(S)/G(O) subunit gamma-2
- KCTD16 (potassium channel tetramerization domain containing 16): BTB/POZ domain-containing protein KCTD16

Complex: KCTD16-GNB1-GNG2 complex
Functions: regulation of G protein-coupled receptor signaling pathway
